SynGO synapse annotation of Eif4a3
GO-CAM causal activity model. Organism: Rattus norvegicus.
Rationale: Fig 5 shows that eIF4AIII Knockdown Increases Excitatory Synaptic Transmission and GLUR1 Levels at Synapses in cultured cortical neurons (DIV7). Furthermore in fig. 2 and 3 show that eIF4AIII binds mRNAs that are typically dendritic, such as Arc 13/11/2017 Pim - The eIF4AIII protein is shown 1) to be localized to dendrites and 2) to regulate the expression of the postsynaptic Arc and Glur1 proteins. This allows for the straight forward inference to 'postsynapse'.. Experimental description: p3-5 Long-Evans rats

Annotated activities:
1. activity of Eif4a3 [PMID 17632064]
   part of: regulation of translation at postsynapse, modulating synaptic transmission (occurs in glutamatergic synapse (part of cerebral cortex)) [PMID 17632064]

Gene products: Eif4a3